A KEGG module

## Reaction steps
(1) Sirohydrochlorin => Nickel-sirohydrochlorin. Sirohydrochlorin + Nickel(2+) <=> Nickel-sirohydrochlorin + 2 H+ (R11626, EC 4.99.1.11); catalysed by sirohydrochlorin cobalto/nickelchelatase (cfbA, K22011).
(2) Nickel-sirohydrochlorin => Nickel-sirohydrochlorin a,c-diamide. Nickel-sirohydrochlorin + 2 ATP + 2 L-Glutamine + 2 H2O <=> Nickel-sirohydrochlorin a,c-diamide + 2 ADP + 2 L-Glutamate + 2 Orthophosphate (R11627, EC 6.3.5.12); catalysed by Ni-sirohydrochlorin a,c-diamide synthase (cfbB, K22012).
(3) Nickel-sirohydrochlorin a,c-diamide => 15,17(3)-Seco-F430-17(3)-acid. ATP + Nickel-sirohydrochlorin a,c-diamide + 3 Reduced acceptor + H2O <=> ADP + Orthophosphate + 15,17(3)-Seco-F430-17(3)-acid + 3 Acceptor (R11628, EC 6.3.3.7); catalysed by Ni-sirohydrochlorin a,c-diamide reductive cyclase subunit CfbC (cfbC, K21610), Ni-sirohydrochlorin a,c-diamide reductive cyclase subunit CfbD (cfbD, K21611).
(4) 15,17(3)-Seco-F430-17(3)-acid => Coenzyme F430. 15,17(3)-Seco-F430-17(3)-acid + ATP <=> Coenzyme F430 + ADP + Orthophosphate (R11629, EC 6.4.1.9); catalysed by coenzyme F430 synthetase (cfbE, K21612).

## Required orthologs, block by block
(1) sirohydrochlorin cobalto/nickelchelatase (cfbA, K22011)
(2) Ni-sirohydrochlorin a,c-diamide synthase (cfbB, K22012)
(3) complex of Ni-sirohydrochlorin a,c-diamide reductive cyclase subunit CfbC (cfbC, K21610) + Ni-sirohydrochlorin a,c-diamide reductive cyclase subunit CfbD (cfbD, K21611)
(4) coenzyme F430 synthetase (cfbE, K21612)

## Logical definition
K22011 K22012 (K21610+K21611) K21612

This module is Coenzyme F430 biosynthesis, sirohydrochlorin => coenzyme F430.
KEGG module M00836
Class: Pathway modules > Metabolism of cofactors and vitamins > Cofactor and vitamin metabolism

## Pathways
* Porphyrin metabolism (map00860)
* Metabolic pathways (map01100)
* Microbial metabolism in diverse environments (map01120)
* Biosynthesis of cofactors (map01240)

## References
* Zheng K et al. The biosynthetic pathway of coenzyme F430 in methanogenic and methanotrophic archaea. Science 354:339-342 (2016) doi:10.1126/science.aag2947
* Moore SJ et al. Elucidation of the biosynthesis of the methane catalyst coenzyme F430. Nature 543:78-82 (2017) doi:10.1038/nature21427
